# Peptide diphthamide
KEGG compound C02872
Also called: Diphthamide; EF-2 diphthamide; Elongation factor 2 diphthamide

Properties:
  Formula: C14H23N6O3R2

Reactions:
  ATP + Peptide diphthine + Ammonia + H+ <=> AMP + Diphosphate + Peptide diphthamide (R03613, EC 6.3.1.14)
  NAD+ + Peptide diphthamide <=> Nicotinamide + Peptide N-(ADP-D-ribosyl)diphthamide (R04074, EC 2.4.2.36)

Comment:
  Generic compound in reaction hierarchy
  Modified histidine residue of elongation factor 2(EF-2)

Cross-references:
  PubChem: 5807
